# fabA (3-hydroxydecanoyl-[acyl-carrier-protein] dehydratase, P0A6Q3), Escherichia coli K-12

Lipid metabolism enzyme curated in SwissLipids (SLP:000001782). Curated reactions: 9.

1. (3R)-hydroxybutanoyl-[ACP] => (2E)-butenoyl-[ACP] + H2O (RHEA:41809)
2. (3R)-hydroxyhexadecanoyl-[ACP] => (2E)-hexadecenoyl-[ACP] + H2O (RHEA:41909)
3. (3R)-hydroxydecanoyl-[ACP] => (2E)-decenoyl-[ACP] + H2O (RHEA:41861)
4. 1 (2E)-decenoyl-[ACP] => 1 (3Z)-decenoyl-[ACP] (RHEA:23569)
5. (3R)-hydroxyhexanoyl-[ACP] => (2E)-hexenoyl-[ACP] + H2O (RHEA:41829)
6. (3R)-hydroxytetradecanoyl-[ACP] => (2E)-tetradecenoyl-[ACP] + H2O (RHEA:41893)
7. (3R)-hydroxyoctanoyl-[ACP] => H2O + (2E)-octenoyl-[ACP] (RHEA:41845)
8. (3R)-hydroxydodecanoyl-[ACP] => H2O + (2E)-dodecenoyl-[ACP] (RHEA:41877)
9. 1 (3R)-hydroxy-5-methylhexanoyl-[ACP] => 1 (2E)-5-methylhexenoyl-[ACP] + 1 H2O (RHEA:55129)